Reaction: alpha-D-glucose + alpha-D-glucose 1-phosphate = alpha,alpha-trehalose + phosphate
Mass and charge balanced.

The same reaction in each source database:
- KEGG: alpha,alpha-Trehalose + Orthophosphate <=> alpha-D-Glucose + D-Glucose 1-phosphate
- MetaCyc: alpha,alpha-trehalose + phosphate <=> alpha-D-glucopyranose + alpha-D-glucopyranose 1-phosphate
- Rhea: alpha,alpha-trehalose + phosphate = alpha-D-glucose + alpha-D-glucose 1-phosphate
- SABIO-RK: Phosphate + alpha,alpha-Trehalose = alpha-D-Glucose 1-phosphate + alpha-D-Glucose
- ModelSEED: Phosphate + TRHL = Glucose-1-phosphate + alpha-D-Glucose

Names: alpha,alpha-trehalose:phosphate alpha-D-glucosyltransferase; alpha,alpha-trehalose phosphorylase (configuration-retaining)
EC numbers: 2.4.1.231 (alpha,alpha-trehalose phosphorylase (configuration-retaining))
Source identifiers: KEGG R07265, MetaCyc RXN-4441, Rhea 16257, SABIO-RK 7152, ModelSEED rxn39802
MetaNetX MNXR149843
